AMY2A (amylase, alpha 2A (pancreatic))
Signalling relations curated in SPIKE. Organism: Homo sapiens.

Interacts with: GP2 (IP) [PMID 16189514]